4-(methylthio)-3-butenyl isothiocyanate
Rattus norvegicus, Comparative Toxicogenomics Database, MeSH C447639

4-(methylthio)-3-butenyl isothiocyanate results in increased activity of protein:
- Cat, Hmox1, Nqo1 (PMID 22664424)

4-(methylthio)-3-butenyl isothiocyanate results in increased expression of mRNA:
- Hmox1, Nqo1 (PMID 22664424)

4-(methylthio)-3-butenyl isothiocyanate results in increased expression of protein:
- Hmox1, Nfe2l2 (PMID 22664424)

4-(methylthio)-3-butenyl isothiocyanate results in decreased activity of protein:
- Cyp3a2 (PMID 22664424)

4-(methylthio)-3-butenyl isothiocyanate results in decreased expression of mRNA:
- Cyp3a2 (PMID 22664424)
